CTP biosynthesis via salvage pathway in Clostridium botulinum (strain Langeland / NCTC 10281 / Type F)

Class: Pyrimidine metabolism

Sub-pathway: CTP from cytidine
Step 1 of 3: Uridine kinase, gene udk (CLI_2617), UniProt A7GGE1, EC 2.7.1.48
  uridine + ATP = UMP + ADP + H(+) [RHEA:16825]
  cytidine + ATP = CMP + ADP + H(+) [RHEA:24674]
  Location: Cytoplasm
  Evidence for the pathway: by sequence model
